Complex: Multisynthetase complex
Species: Homo sapiens
Database: CORUM
Description: The characteristic "core" complex of aminoacyl tRNAsynthetase in higher eukaryotes is composed of nine synthetase activities. These are specific for arginine, aspartate, glutamate, glutamine, isoleucine, leucine, lysine, methionine, and proline. There are also three auxiliary proteins in the multisynthetase complex: p43, p38, and p18. These are involved in protein-protein interactions within the particle and with other protein synthesis factors.
Synonyms: Aminoacyl tRNAsynthetase multienzyme complex
Functions: aminoacyl-tRNA ligase activity; nucleus; cytoplasm
Purification: cosedimentation in solution; ion exchange chromatography
Reference: PMID 16169847

Subunits (11):
- AIMP1 (aminoacyl tRNA synthetase complex interacting multifunctional protein 1): Aminoacyl tRNA synthase complex-interacting multifunctional protein 1
- AIMP2 (aminoacyl tRNA synthetase complex interacting multifunctional protein 2): Aminoacyl tRNA synthase complex-interacting multifunctional protein 2
- DARS1 (aspartyl-tRNA synthetase 1): Aspartate--tRNA ligase, cytoplasmic
- EEF1E1 (eukaryotic translation elongation factor 1 epsilon 1): Eukaryotic translation elongation factor 1 epsilon-1
- EPRS1 (glutamyl-prolyl-tRNA synthetase 1): Bifunctional glutamate/proline--tRNA ligase
- IARS1 (isoleucyl-tRNA synthetase 1): Isoleucine--tRNA ligase, cytoplasmic
- KARS1 (lysyl-tRNA synthetase 1): Lysine--tRNA ligase
- LARS1 (leucyl-tRNA synthetase 1): Leucine--tRNA ligase, cytoplasmic
- MARS1 (methionyl-tRNA synthetase 1): Methionine--tRNA ligase, cytoplasmic
- QARS1 (glutaminyl-tRNA synthetase 1): Glutamine--tRNA ligase
- RARS1 (arginyl-tRNA synthetase 1): Arginine--tRNA ligase, cytoplasmic
